L-Lysine-tRNA (Lys) (cpd15249) in ModelSEED biochemistry

formula C16H26N7O4R, charge 2, mass 381.0

BiGG lystrna

Formed in:
- ATP + L-Lysine + tRNA(Lys) <=> PPi + AMP + L-Lysine-tRNA (Lys) (rxn08857, EC 6.1.1.6)
Consumed in:
- 19974 H2O + 19944 GTP + 1083 L-Alanyl-tRNA + 777 L-Leucyl-tRNA + 449 L-Arginyl-tRNA + 524 Gln-tRNA(Gln) + 934 Glycyl-tRNA(Gly) + 257 L-Methionyl-tRNA + 598 L-Seryl-tRNA(Ser) + 596 L-Valyl-tRNA(Val) + 436 L-Prolyl-tRNA(Pro) + 253 L-Tyrosyl-tRNA(Tyr) + 660 L-Aspartyl-tRNA(Asp) + 612 L-Glutamyl-tRNA-Glu + 177 L-Histidyl-tRNA(His) + 566 L-Threonyl-tRNA(Thr) + 107 L-Cysteinyl-tRNA(Cys) + 506 L-Isoleucyl-tRNA(Ile) + 507 Asn-tRNA(Asn) + 330 L-Phenylalanyl-tRNA(Phe) + 125 L-Tryptophanyl-tRNA(Trp) + 505 L-Lysine-tRNA (Lys) <=> 19944 Phosphate + 19944 GDP + 28346 H+ + 253 tRNA(Tyr) + 1083 tRNA(Ala) + 449 tRNA(Arg) + 507 tRNA(Asn) + 660 tRNA(Asp) + 107 tRNA(Cys) + 524 tRNA(Gln) + 612 tRNA-Glu + 934 tRNA(Gly) + 177 tRNA(His) + 506 tRNA(Ile) + 777 tRNA(Leu) + 505 tRNA(Lys) + 257 tRNA(Met) + 330 tRNA(Phe) + 436 tRNA(Pro) + 598 tRNA(Ser) + 566 tRNA(Thr) + 125 tRNA(Trp) + 596 tRNA(Val) + protein for shewanella MR-1 (aerobic growth) (rxn13742)